EC 5.4.2.11: phosphoglycerate mutase (2,3-diphosphoglycerate-dependent)

Reaction catalysed:
- (2R)-2-phosphoglycerate = (2R)-3-phosphoglycerate
Other names: 2,3-diphosphoglycerate dependent phosphoglycerate mutase; cofactor dependent phosphoglycerate mutase; PGAM; phosphoglycerate phosphomutase; phosphoglyceromutase
Comments:
- The enzymes from vertebrates, platyhelminths, mollusks, annelids, crustaceans, insects, algae, some fungi, yeast and some bacteria (particularly Gram-negative) require 2,3-bisphospho-D-glycerate as a cofactor.
- The enzyme is activated by 2,3-bisphospho-D-glycerate by transferring a phosphate to histidine (His(10) in man and Escherichia coli, His(8) in Saccharomyces cerevisiae).
- This phosphate can be transferred to the free OH of 2-phospho-D-glycerate, followed by transfer of the phosphate already on the phosphoglycerate back to the histidine. cf. EC 5.4.2.12.
- The enzyme has no requirement for metal ions.
- This enzyme also catalyze, slowly, the reactions of EC 5.4.2.4.
- Formerly EC 2.7.5.3 and EC 5.4.2.1.
Class: Isomerases (EC 5.-.-.-) > Intramolecular transferases (EC 5.4.-.-) > Phosphotransferases (phosphomutases) (EC 5.4.2.-)
Rhea reactions: (2R)-2-phosphoglycerate = (2R)-3-phosphoglycerate (RHEA:15901)
Pathways recorded on its proteins:
- Carbohydrate degradation; glycolysis; pyruvate from D-glyceraldehyde 3-phosphate (426)

Swiss-Prot proteins (444 in 425 organisms):
- Acidovorax ebreus (strain TPSY) (Diaphorobacter sp. (strain TPSY)): gpmA (B9MEZ2)
- Acidovorax sp. (strain JS42): gpmA (A1WBJ3)
- Actinobacillus pleuropneumoniae serotype 3 (strain JL03): gpmA (B0BPB3)
- Actinobacillus pleuropneumoniae serotype 5b (strain L20): gpmA (A3N0J2)
- Actinobacillus pleuropneumoniae serotype 7 (strain AP76): gpmA (B3H1G9)
- Actinobacillus succinogenes (strain ATCC 55618 / DSM 22257 / CCUG 43843 / 130Z): gpmA (A6VLV0)
- Afipia carboxidovorans (strain ATCC 49405 / DSM 1227 / KCTC 32145 / OM5) (Oligotropha carboxidovorans): gpmA (B6JCI9)
- Albidiferax ferrireducens (strain ATCC BAA-621 / DSM 15236 / T118) (Rhodoferax ferrireducens): gpmA (Q21YW0)
- Alkalilimnicola ehrlichii (strain ATCC BAA-1101 / DSM 17681 / MLHE-1): gpmA (Q0A915)
- Alteromonas mediterranea (strain DSM 17117 / CIP 110805 / LMG 28347 / Deep ecotype): gpmA1 (B4RZM6)
- Arabidopsis thaliana (Mouse-ear cress): gpmA1 (Q9LM13), gpmA2 (F4I8M8)
- Aromatoleum aromaticum (strain DSM 19018 / LMG 30748 / EbN1) (Azoarcus sp. (strain EbN1)): gpmA (Q5P7N4)
- Arthrobacter sp. (strain FB24): gpmA (A0JSU9)
- Azoarcus olearius: gpmA (A1K9B9)
- Azorhizobium caulinodans (strain ATCC 43989 / DSM 5975 / JCM 20966 / LMG 6465 / NBRC 14845 / NCIMB 13405 / ORS 571): gpmA (A8IGZ9)
- Bacillus anthracis: gpmA (Q6KSL4)
- Bacillus anthracis (strain A0248): gpmA (C3PAW8)
- Bacillus anthracis (strain CDC 684 / NRRL 3495): gpmA (C3LIE5)
- Bacillus cereus (strain 03BB102): gpmA (C1EUQ5)
- Bacillus cereus (strain AH187): gpmA (B7HS46)
- Bacillus cereus (strain AH820): gpmA (B7JPK2)
- Bacillus cereus (strain ATCC 10987 / NRS 248): gpmA1 (Q737X5), gpmA2 (Q732Z5)
- Bacillus cereus (strain ATCC 14579 / DSM 31 / CCUG 7414 / JCM 2152 / NBRC 15305 / NCIMB 9373 / NCTC 2599 / NRRL B-3711): gpmA (Q81DD2)
- Bacillus cereus (strain B4264): gpmA (B7H7P4)
- Bacillus cereus (strain G9842): gpmA (B7IX37)
- Bacillus cereus (strain Q1): gpmA (B9J102)
- Bacillus cereus (strain ZK / E33L): gpmA (Q63B92)
- Bacillus cytotoxicus (strain DSM 22905 / CIP 110041 / 391-98 / NVH 391-98): gpmA (A7GPN5)
- Bacillus mycoides (strain KBAB4) (Bacillus weihenstephanensis): gpmA (A9VFW9)
- Bacillus thuringiensis (strain Al Hakam): gpmA (A0RE96)
- Bacillus thuringiensis subsp. konkukian (strain 97-27): gpmA (Q6HIL9)
- Bacteroides fragilis (strain ATCC 25285 / DSM 2151 / CCUG 4856 / JCM 11019 / LMG 10263 / NCTC 9343 / Onslow / VPI 2553 / EN-2): gpmA (Q5LAT7)
- Bacteroides fragilis (strain YCH46): gpmA (Q64R85)
- Bacteroides thetaiotaomicron (strain ATCC 29148 / DSM 2079 / JCM 5827 / CCUG 10774 / NCTC 10582 / VPI-5482 / E50): gpmA1 (Q8A8R2), gpmA2 (Q8A765)
- Bartonella bacilliformis (strain ATCC 35685 / KC583 / Herrer 020/F12,63): gpmA (A1UTM4)
- Bartonella henselae (strain ATCC 49882 / DSM 28221 / CCUG 30454 / Houston 1) (Rochalimaea henselae): gpmA (Q8L1Z7)
- Bartonella quintana (strain Toulouse) (Rochalimaea quintana): gpmA (Q6FZ12)
- Bartonella tribocorum (strain DSM 28219 / CCUG 45778 / CIP 105476 / IBS 506): gpmA (A9IXE7)
- Baumannia cicadellinicola subsp. Homalodisca coagulata: gpmA (Q1LTL3)
- Bdellovibrio bacteriovorus (strain ATCC 15356 / DSM 50701 / NCIMB 9529 / HD100): gpmA (Q6MJP3)
- Beijerinckia indica subsp. indica (strain ATCC 9039 / DSM 1715 / NCIMB 8712): gpmA (B2IEV6)
- Bifidobacterium longum (strain DJO10A): gpmA (B3DQI6)
- Bifidobacterium longum (strain NCC 2705): gpmA (P59159)
- Bifidobacterium longum subsp. infantis (strain ATCC 15697 / DSM 20088 / JCM 1222 / NCTC 11817 / S12): gpmA (B7GUR7)
- Blochmanniella floridana: gpmA (Q7VR80)
- Blochmanniella pennsylvanica (strain BPEN): gpmA (Q492W5)
- Bordetella avium (strain 197N): gpmA (Q2L0A6)
- Bordetella bronchiseptica (strain ATCC BAA-588 / NCTC 13252 / RB50) (Alcaligenes bronchisepticus): gpmA (Q7WQN2)
- Bordetella parapertussis (strain 12822 / ATCC BAA-587 / NCTC 13253): gpmA (Q7W1Q6)
- Bordetella pertussis (strain Tohama I / ATCC BAA-589 / NCTC 13251): gpmA (Q7VS43)
- Bordetella petrii (strain ATCC BAA-461 / DSM 12804 / CCUG 43448 / CIP 107267 / Se-1111R): gpmA (A9IFJ0)
- Borrelia duttonii (strain Ly): gpmA (B5RMK4)
- Borrelia garinii subsp. bavariensis (strain ATCC BAA-2496 / DSM 23469 / PBi) (Borreliella bavariensis): gpmA (Q660L2)
- Borrelia hermsii (strain HS1 / DAH): gpmA (B2S101)
- Borrelia recurrentis (strain A1): gpmA (B5RQ00)
- Borrelia turicatae (strain 91E135): gpmA (A1R083)
- Borreliella afzelii (strain PKo) (Borrelia afzelii): gpmA (Q0SMJ5)
- Borreliella burgdorferi (strain ATCC 35210 / DSM 4680 / CIP 102532 / B31) (Borrelia burgdorferi): gpmA (O51602)
- Borreliella burgdorferi (strain ZS7) (Borrelia burgdorferi): gpmA (B7J2L3)
- Bos taurus (Bovine): PGAM1 (Q3SZ62), PGAM2 (Q32KV0), BPGM (Q3T014)
- Brachyspira hyodysenteriae (strain ATCC 49526 / WA1): gpmA (C0QV47)
- Bradyrhizobium diazoefficiens (strain JCM 10833 / BCRC 13528 / IAM 13628 / NBRC 14792 / USDA 110): gpmA (Q89WK1)
- Bradyrhizobium sp. (strain BTAi1 / ATCC BAA-1182): gpmA (A5E8K1)
- Bradyrhizobium sp. (strain ORS 278): gpmA (A4YJP8)
- Brucella abortus (strain 2308): gpmA (Q2YJN6)
- Brucella abortus (strain S19): gpmA (B2SC37)
- Brucella abortus biovar 1 (strain 9-941): gpmA (Q576R3)
- Brucella anthropi (strain ATCC 49188 / DSM 6882 / CCUG 24695 / JCM 21032 / LMG 3331 / NBRC 15819 / NCTC 12168 / Alc 37) (Ochrobactrum anthropi): gpmA (A6WYJ2)
- Brucella canis (strain ATCC 23365 / NCTC 10854 / RM-666): gpmA (A9MCX8)
- Brucella melitensis biotype 1 (strain ATCC 23456 / CCUG 17765 / NCTC 10094 / 16M): gpmA (Q8YDC9)
- Brucella melitensis biotype 2 (strain ATCC 23457): gpmA (C0RMJ1)
- Brucella ovis (strain ATCC 25840 / 63/290 / NCTC 10512): gpmA (A5VVV5)
- Brucella suis (strain ATCC 23445 / NCTC 10510): gpmA (A9WW62)
- Brucella suis biovar 1 (strain 1330): gpmA (P59160)
- Buchnera aphidicola subsp. Acyrthosiphon pisum (strain 5A): gpmA (B8D995)
- Buchnera aphidicola subsp. Acyrthosiphon pisum (strain APS) (Acyrthosiphon pisum symbiotic bacterium): gpmA (P57390)
- Buchnera aphidicola subsp. Acyrthosiphon pisum (strain Tuc7): gpmA (B8D7J7)
- Buchnera aphidicola subsp. Baizongia pistaciae (strain Bp): gpmA (Q89AJ4)
- Buchnera aphidicola subsp. Cinara cedri (strain Cc): gpmA (Q057P1)
- Buchnera aphidicola subsp. Schizaphis graminum (strain Sg): gpmA (Q8K9N1)
- Burkholderia ambifaria (strain ATCC BAA-244 / DSM 16087 / CCUG 44356 / LMG 19182 / AMMD) (Burkholderia cepacia (strain AMMD)): gpmA (Q0BBK5)
- Burkholderia ambifaria (strain MC40-6): gpmA (B1YNA6)
- Burkholderia cenocepacia (strain ATCC BAA-245 / DSM 16553 / LMG 16656 / NCTC 13227 / J2315 / CF5610) (Burkholderia cepacia (strain J2315)): gpmA (B4EA64)
- Burkholderia lata (strain ATCC 17760 / DSM 23089 / LMG 22485 / NCIMB 9086 / R18194 / 383): gpmA (Q39CN6)
- Burkholderia mallei (strain ATCC 23344): gpmA (Q62F43)
- Burkholderia mallei (strain NCTC 10229): gpmA (A2S625)
- Burkholderia mallei (strain NCTC 10247): gpmA (A3MQ23)
- Burkholderia mallei (strain SAVP1): gpmA (A1UZX9)
- Burkholderia orbicola (strain MC0-3): gpmA (B1JZ61)
- Burkholderia pseudomallei (strain 1106a): gpmA (A3NR09)
- Burkholderia pseudomallei (strain 1710b): gpmA (Q3JWH7)
- Burkholderia pseudomallei (strain 668): gpmA (A3N5B0)
- Burkholderia pseudomallei (strain K96243): gpmA (Q63XU7)
- Burkholderia thailandensis (strain ATCC 700388 / DSM 13276 / CCUG 48851 / CIP 106301 / E264): gpmA (Q2T1H5)
- Burkholderia vietnamiensis (strain G4 / LMG 22486) (Burkholderia cepacia (strain R1808)): gpmA (A4JI45)
- Caldanaerobacter subterraneus subsp. tengcongensis (strain DSM 15242 / JCM 11007 / NBRC 100824 / MB4) (Thermoanaerobacter tengcongensis): gpmA (Q8R7C8)
- Candida albicans (strain SC5314 / ATCC MYA-2876) (Yeast): GPM1 (P82612)
- Caulobacter sp. (strain K31): gpmA (B0SY17)
- Caulobacter vibrioides (strain ATCC 19089 / CIP 103742 / CB 15) (Caulobacter crescentus): gpmA (Q9A634)
- Caulobacter vibrioides (strain NA1000 / CB15N) (Caulobacter crescentus): gpmA (B8GYN6)
- Chelativorans sp. (strain BNC1): gpmA (Q11CB5)
- Chlamydia abortus (strain DSM 27085 / S26/3) (Chlamydophila abortus): gpmA (Q5L4Y3)
- Chlamydia caviae (strain ATCC VR-813 / DSM 19441 / 03DC25 / GPIC) (Chlamydophila caviae): gpmA (Q821N6)
- Chlamydia felis (strain Fe/C-56) (Chlamydophila felis): gpmA (Q256A6)
- Chlamydia muridarum (strain MoPn / Nigg): gpmA (Q9PLK4)
- Chlamydia pneumoniae (Chlamydophila pneumoniae): gpmA (Q9Z743)
- Chlamydia trachomatis serovar A (strain ATCC VR-571B / DSM 19440 / HAR-13): gpmA (Q3KKX2)
- Chlamydia trachomatis serovar D (strain ATCC VR-885 / DSM 19411 / UW-3/Cx): gpmA (O84727)
- Chlamydia trachomatis serovar L2 (strain ATCC VR-902B / DSM 19102 / 434/Bu): gpmA (B0B8U8)
- Chlamydia trachomatis serovar L2b (strain UCH-1/proctitis): gpmA (B0BAH7)
- Chlorobaculum parvum (strain DSM 263 / NCIMB 8327) (Chlorobium vibrioforme subsp. thiosulfatophilum): gpmA (B3QPN8)
- Chlorobaculum tepidum (strain ATCC 49652 / DSM 12025 / NBRC 103806 / TLS) (Chlorobium tepidum): gpmA (Q8KFC8)
- Chlorobium chlorochromatii (strain CaD3): gpmA (Q3AU60)
- Chlorobium limicola (strain DSM 245 / NBRC 103803 / 6330): gpmA (B3EFK8)
- Chlorobium luteolum (strain DSM 273 / BCRC 81028 / 2530) (Pelodictyon luteolum): gpmA (Q3B5J2)
- Chlorobium phaeobacteroides (strain BS1): gpmA (B3EN99)
- Chlorobium phaeobacteroides (strain DSM 266 / SMG 266 / 2430): gpmA (A1BE55)
- Chlorobium phaeovibrioides (strain DSM 265 / 1930) (Prosthecochloris vibrioformis (strain DSM 265)): gpmA (A4SDM0)
- Chloroherpeton thalassium (strain ATCC 35110 / GB-78): gpmA (B3QVL0)
- Citrifermentans bemidjiense (strain ATCC BAA-1014 / DSM 16622 / JCM 12645 / Bem) (Geobacter bemidjiensis): gpmA (B5EC38)
- Citrobacter koseri (strain ATCC BAA-895 / CDC 4225-83 / SGSC4696): gpmA (A8AJ40)
- Clavibacter michiganensis subsp. michiganensis (strain NCPPB 382): gpmA (A5CTZ0)
- Clavibacter sepedonicus (Clavibacter michiganensis subsp. sepedonicus): gpmA (B0RAW4)
- Clostridium acetobutylicum (strain ATCC 824 / DSM 792 / JCM 1419 / IAM 19013 / LMG 5710 / NBRC 13948 / NRRL B-527 / VKM B-1787 / 2291 / W): gpmA (Q97FJ6)
- Clostridium beijerinckii (strain ATCC 51743 / NCIMB 8052) (Clostridium acetobutylicum): gpmA (A6LUA1)
- Coprothermobacter proteolyticus (strain ATCC 35245 / DSM 5265 / OCM 4 / BT): gpmA (B5Y7Q7)
- Corynebacterium diphtheriae (strain ATCC 700971 / NCTC 13129 / Biotype gravis): gpmA (Q6NJL2)
- Corynebacterium efficiens (strain DSM 44549 / YS-314 / AJ 12310 / JCM 11189 / NBRC 100395): gpmA (Q8FSH0)
- Corynebacterium glutamicum (strain ATCC 13032 / DSM 20300 / JCM 1318 / BCRC 11384 / CCUG 27702 / LMG 3730 / NBRC 12168 / NCIMB 10025 / NRRL B-2784 / 534): gpmA (Q8NTA5)
- Corynebacterium glutamicum (strain R): gpmA (A4QB41)
- Corynebacterium jeikeium (strain K411): gpmA (Q4JSW4)
- Corynebacterium kroppenstedtii (strain DSM 44385 / JCM 11950 / CIP 105744 / CCUG 35717): gpmA (C4LLD4)
- Cronobacter sakazakii (strain ATCC BAA-894) (Enterobacter sakazakii): gpmA (A7MIX7)
- Cupriavidus necator (strain ATCC 17699 / DSM 428 / KCTC 22496 / NCIMB 10442 / H16 / Stanier 337) (Ralstonia eutropha): gpmA (Q0KET8)
- Cupriavidus pinatubonensis (strain JMP 134 / LMG 1197) (Cupriavidus necator (strain JMP 134)): gpmA (Q476J7)
- Cupriavidus taiwanensis (strain DSM 17343 / BCRC 17206 / CCUG 44338 / CIP 107171 / LMG 19424 / R1) (Ralstonia taiwanensis (strain LMG 19424)): gpmA (B2AGP7)
- Cutibacterium acnes (strain DSM 16379 / KPA171202) (Propionibacterium acnes): gpmA (Q6AAU8)
- Cytophaga hutchinsonii (strain ATCC 33406 / DSM 1761 / CIP 103989 / NBRC 15051 / NCIMB 9469 / D465): gpmA (Q11SV1)
- Delftia acidovorans (strain DSM 14801 / SPH-1): gpmA (A9BUZ3)
- Dichelobacter nodosus (strain VCS1703A): gpmA (A5EV29)
- Dictyostelium discoideum (Social amoeba): gpmA (Q54NE6)
- Edwardsiella ictaluri (strain 93-146): gpmA (C5BEL3)
- Elusimicrobium minutum (strain Pei191): gpmA (B2KBU4)
- Endomicrobium trichonymphae: gpmA (B1GZZ1)
- Enterobacter sp. (strain 638): gpmA (A4W897)
- Enterococcus faecalis (strain ATCC 700802 / V583): gpmA (Q839H4)
- Erwinia tasmaniensis (strain DSM 17950 / CFBP 7177 / CIP 109463 / NCPPB 4357 / Et1/99): gpmA (B2VBS6)
- Erythrobacter litoralis (strain HTCC2594): gpmA (Q2N682)
- Escherichia coli (strain 55989 / EAEC): gpmA (B7LAF6)
- Escherichia coli (strain ATCC 8739 / DSM 1576 / NBRC 3972 / NCIMB 8545 / WDCM 00012 / Crooks): gpmA (B1IXY1)
- Escherichia coli (strain K12 / DH10B): gpmA (B1X786)
- Escherichia coli (strain K12 / MC4100 / BW2952): gpmA (C4ZXS6)
- Escherichia coli (strain K12): gpmA (P62707)
- Escherichia coli (strain SE11): gpmA (B6I7Q9)
- Escherichia coli (strain SMS-3-5 / SECEC): gpmA (B1LM46)
- Escherichia coli O127:H6 (strain E2348/69 / EPEC): gpmA (B7ULM8)
- Escherichia coli O139:H28 (strain E24377A / ETEC): gpmA (A7ZJD0)
- Escherichia coli O157:H7: gpmA (P62709)
- Escherichia coli O157:H7 (strain EC4115 / EHEC): gpmA (B5YRF2)
- Escherichia coli O17:K52:H18 (strain UMN026 / ExPEC): gpmA (B7N9Z7)
- Escherichia coli O1:K1 / APEC: gpmA (A1A8Z8)
- Escherichia coli O45:K1 (strain S88 / ExPEC): gpmA (B7MGL2)
- Escherichia coli O6:H1 (strain CFT073 / ATCC 700928 / UPEC): gpmA (P62708)
- Escherichia coli O6:K15:H31 (strain 536 / UPEC): gpmA (Q0TJU6)
- Escherichia coli O7:K1 (strain IAI39 / ExPEC): gpmA (B7NNH7)
- Escherichia coli O8 (strain IAI1): gpmA (B7M6B8)
- Escherichia coli O81 (strain ED1a): gpmA (B7MPN9)
- Escherichia coli O9:H4 (strain HS): gpmA (A7ZY11)
- Escherichia fergusonii (strain ATCC 35469 / DSM 13698 / CCUG 18766 / IAM 14443 / JCM 21226 / LMG 7866 / NBRC 102419 / NCTC 12128 / CDC 0568-73): gpmA (B7LK04)
- Frankia alni (strain DSM 45986 / CECT 9034 / ACN14a): gpmA (Q0RS35)
- Fusobacterium nucleatum subsp. nucleatum (strain ATCC 25586 / DSM 15643 / BCRC 10681 / CIP 101130 / JCM 8532 / KCTC 2640 / LMG 13131 / VPI 4355): gpmA (Q8RFG9)
- Gallus gallus (Chicken): PGAM1 (Q5ZLN1)
- Geobacter metallireducens (strain ATCC 53774 / DSM 7210 / GS-15): gpmA (Q39V40)
- Geobacter sp. (strain M21): gpmA (C6E639)
- Geobacter sulfurreducens (strain ATCC 51573 / DSM 12127 / PCA): gpmA (Q74CR0)
- Gillisella ampelina (strain ATCC BAA-846 / DSM 112012 / S4) (Agrobacterium vitis): gpmA (B9JYQ2)
- Glaesserella parasuis serovar 5 (strain SH0165) (Haemophilus parasuis): gpmA (B8F5J4)
- Gloeobacter violaceus (strain ATCC 29082 / PCC 7421): gpmA1 (Q7NK82), gpmA2 (Q7NJF7)
- Gloeothece citriformis (strain PCC 7424) (Cyanothece sp. (strain PCC 7424)): gpmA (B7KIT8)
- Haemophilus ducreyi (strain 35000HP / ATCC 700724): gpmA (Q7VL28)
- Haemophilus influenzae (strain 86-028NP): gpmA (Q4QME2)
- Haemophilus influenzae (strain ATCC 51907 / DSM 11121 / KW20 / Rd): gpmA (P44865)
- Haemophilus influenzae (strain PittEE): gpmA (A5UDW8)
- Haemophilus influenzae (strain PittGG): gpmA (A5UHR1)
- Halorhodospira halophila (strain DSM 244 / SL1) (Ectothiorhodospira halophila (strain DSM 244 / SL1)): gpmA (A1WWH7)
- Hamiltonella defensa subsp. Acyrthosiphon pisum (strain 5AT): gpmA (C4K389)
- Histophilus somni (strain 129Pt) (Haemophilus somnus): gpmA (Q0I4D8)
- Histophilus somni (strain 2336) (Haemophilus somnus): gpmA (B0US27)
- Homo sapiens (Human): PGAM1 (P18669), PGAM2 (P15259), PGAM4 (Q8N0Y7), BPGM (P07738)
- Hydrogenobaculum sp. (strain Y04AAS1): gpmA (B4U616)
- Hyphomonas neptunium (strain ATCC 15444): gpmA (Q0C678)
- Klebsiella pneumoniae subsp. pneumoniae (strain ATCC 700721 / MGH 78578): gpmA (A6T6I3)
- Klebsiella variicola (strain 342) (Klebsiella pneumoniae): gpmA (B5XZB2)
- Lachnoclostridium phytofermentans (strain ATCC 700394 / DSM 18823 / ISDg) (Clostridium phytofermentans): gpmA (A9KN01)
- Lactiplantibacillus plantarum (strain ATCC BAA-793 / NCIMB 8826 / WCFS1) (Lactobacillus plantarum): gpmA1 (Q88YY8), gpmA2 (Q88T35)
- Lactobacillus acidophilus (strain ATCC 700396 / NCK56 / N2 / NCFM): gpmA (Q5FMJ3)
- Lactobacillus johnsonii (strain CNCM I-12250 / La1 / NCC 533): gpmA1 (Q74LL9), gpmA2 (Q74L45)
- Lactococcus lactis subsp. cremoris (strain MG1363): gpmA (A2RI67)
- Lactococcus lactis subsp. cremoris (strain SK11): gpmA (Q031Y3)
- Lactococcus lactis subsp. lactis (strain IL1403) (Streptococcus lactis): gpmA (Q9CIM0)
- Latilactobacillus sakei subsp. sakei (strain 23K) (Lactobacillus sakei subsp. sakei): gpmA1 (Q38ZH8), gpmA2 (Q38Z74)
- Leifsonia xyli subsp. xyli (strain CTCB07): gpmA (Q6ADH3)
- Leptothrix cholodnii (strain ATCC 51168 / LMG 8142 / SP-6) (Leptothrix discophora (strain SP-6)): gpmA (B1Y3R5)
- Listeria innocua serovar 6a (strain ATCC BAA-680 / CLIP 11262): gpmA (Q929G8)
- Listeria monocytogenes serotype 4a (strain HCC23): gpmA (B8DFA5)
- Listeria monocytogenes serotype 4b (strain CLIP80459): gpmA (C1KXG0)
- Listeria monocytogenes serotype 4b (strain F2365): gpmA (Q71XG0)
- Listeria monocytogenes serovar 1/2a (strain ATCC BAA-679 / EGD-e): gpmA (Q8Y571)
- Listeria welshimeri serovar 6b (strain ATCC 35897 / DSM 20650 / CCUG 15529 / CIP 8149 / NCTC 11857 / SLCC 5334 / V8): gpmA (A0AKV8)
- Macaca fascicularis (Crab-eating macaque) (Cynomolgus monkey): BPGM (Q4R6L7)
- Mannheimia succiniciproducens (strain KCTC 0769BP / MBEL55E): gpmA (Q65Q32)
- Maricaulis maris (strain MCS10) (Caulobacter maris): gpmA (Q0ALQ9)
- Mesorhizobium japonicum (strain LMG 29417 / CECT 9101 / MAFF 303099) (Mesorhizobium loti (strain MAFF 303099)): gpmA (Q98DM0)
- Methanococcus vannielii (strain ATCC 35089 / DSM 1224 / JCM 13029 / OCM 148 / SB): gpmA (A6US15)
- Methanoregula boonei (strain DSM 21154 / JCM 14090 / 6A8): gpmA (A7I8A7)
- Methanosarcina acetivorans (strain ATCC 35395 / DSM 2834 / JCM 12185 / C2A): gpmA (Q8TN93)
- Methanosarcina mazei (strain ATCC BAA-159 / DSM 3647 / Goe1 / Go1 / JCM 11833 / OCM 88) (Methanosarcina frisia): gpmA (Q8PST3)
- Methanosphaerula palustris (strain ATCC BAA-1556 / DSM 19958 / E1-9c): gpmA (B8GFF8)
- Methanospirillum hungatei JF-1 (strain ATCC 27890 / DSM 864 / NBRC 100397 / JF-1): gpmA (Q2FTH0)
- Methylacidiphilum infernorum (isolate V4) (Methylokorus infernorum (strain V4)): gpmA (B3DZZ7)
- Methylibium petroleiphilum (strain ATCC BAA-1232 / LMG 22953 / PM1): gpmA (A2SDN6)
- Methylobacterium radiotolerans (strain ATCC 27329 / DSM 1819 / JCM 2831 / NBRC 15690 / NCIMB 10815 / 0-1): gpmA (B1M6A7)
- Methylobacterium sp. (strain 4-46): gpmA (B0UBD4)
- Methylocella silvestris (strain DSM 15510 / CIP 108128 / LMG 27833 / NCIMB 13906 / BL2): gpmA (B8EML2)
- Methylorubrum extorquens (strain CM4 / NCIMB 13688) (Methylobacterium extorquens): gpmA (B7KNX9)
- Methylorubrum extorquens (strain PA1) (Methylobacterium extorquens): gpmA (A9W5P5)
- Methylorubrum populi (strain ATCC BAA-705 / NCIMB 13946 / BJ001) (Methylobacterium populi): gpmA (B1ZA86)
- Mus musculus (Mouse): Pgam1 (Q9DBJ1), Pgam2 (O70250), Bpgm (P15327)
- Mycobacterium avium (strain 104): gpmA (A0QLK3)
- Mycobacterium bovis (strain ATCC BAA-935 / AF2122/97): gpmA (P0A5R7)
- Mycobacterium bovis (strain BCG / Pasteur 1173P2): gpmA (A1KFW3)
- Mycobacterium bovis (strain BCG / Tokyo 172 / ATCC 35737 / TMC 1019): gpmA (C1AKG7)
- Mycobacterium leprae (strain Br4923): gpmA (B8ZT86)
- Mycobacterium leprae (strain TN): gpmA (P53531)
- Mycobacterium marinum (strain ATCC BAA-535 / M): gpmA (B2HQV4)
- Mycobacterium tuberculosis (strain ATCC 25177 / H37Ra): gpmA (A5TZL7)
- Mycobacterium tuberculosis (strain ATCC 25618 / H37Rv): gpmA (P9WIC9)
- Mycobacterium tuberculosis (strain CDC 1551 / Oshkosh): gpmA (P9WIC8)
- Mycobacterium ulcerans (strain Agy99): gpmA (A0PVZ3)
- Mycolicibacterium paratuberculosis (strain ATCC BAA-968 / K-10) (Mycobacterium paratuberculosis): gpmA (Q73SU2)
- Nautilia profundicola (strain ATCC BAA-1463 / DSM 18972 / AmH): gpmA (B9L9H5)
- Neisseria gonorrhoeae (strain ATCC 700825 / FA 1090): gpmA (Q5F7C0)
- Neisseria gonorrhoeae (strain NCCP11945): gpmA (B4RIY7)
- Neisseria meningitidis serogroup A / serotype 4A (strain DSM 15465 / Z2491): gpmA (Q9JTF2)
- Neisseria meningitidis serogroup B (strain ATCC BAA-335 / MC58): gpmA (Q9JYF7)
- Neisseria meningitidis serogroup C (strain 053442): gpmA (A9M1A2)
- Neisseria meningitidis serogroup C / serotype 2a (strain ATCC 700532 / DSM 15464 / FAM18): gpmA (A1KV25)
- Nitratidesulfovibrio vulgaris (strain ATCC 29579 / DSM 644 / CCUG 34227 / NCIMB 8303 / VKM B-1760 / Hildenborough) (Desulfovibrio vulgaris): gpmA (Q727C0)
- Nitratidesulfovibrio vulgaris (strain DP4) (Desulfovibrio vulgaris): gpmA (A1VAI9)
- Nitratidesulfovibrio vulgaris (strain DSM 19637 / Miyazaki F) (Desulfovibrio vulgaris): gpmA (B8DLN4)
- Nitrobacter hamburgensis (strain DSM 10229 / NCIMB 13809 / X14): gpmA (Q1QRT7)
- Nitrobacter winogradskyi (strain ATCC 25391 / DSM 10237 / CIP 104748 / NCIMB 11846 / Nb-255): gpmA (Q3SW71)
- Nitrosococcus oceani (strain ATCC 19707 / BCRC 17464 / JCM 30415 / NCIMB 11848 / C-107): gpmA (Q3JBA8)
- Nitrosomonas europaea (strain ATCC 19718 / CIP 103999 / KCTC 2705 / NBRC 14298): gpmA1 (Q82XS4), gpmA2 (Q82TU0)
- Nitrosospira multiformis (strain ATCC 25196 / NCIMB 11849 / C 71): gpmA1 (Q2YBZ1), gpmA2 (Q2Y9Z7)
- Nocardia farcinica (strain IFM 10152): gpmA (Q5YP50)
- Nocardioides sp. (strain ATCC BAA-499 / JS614): gpmA (A1SP05)
- Novosphingobium aromaticivorans (strain ATCC 700278 / DSM 12444 / CCUG 56034 / CIP 105152 / NBRC 16084 / F199): gpmA (Q2G373)
- Oleidesulfovibrio alaskensis (strain ATCC BAA-1058 / DSM 17464 / G20) (Desulfovibrio alaskensis): gpmA (Q30WZ8)
- Oryctolagus cuniculus (Rabbit): BPGM (P07952)
- Pan troglodytes (Chimpanzee): PGAM4 (Q8MKE8)
- Parabacteroides distasonis (strain ATCC 8503 / DSM 20701 / CIP 104284 / JCM 5825 / NCTC 11152): gpmA (A6L9K8)
- Paraburkholderia phymatum (strain DSM 17167 / CIP 108236 / LMG 21445 / STM815) (Burkholderia phymatum): gpmA (B2JC95)
- Paraburkholderia phytofirmans (strain DSM 17436 / LMG 22146 / PsJN) (Burkholderia phytofirmans): gpmA (B2SX15)
- Paracidovorax citrulli (strain AAC00-1) (Acidovorax citrulli): gpmA (A1TTW5)
- Parvibaculum lavamentivorans (strain DS-1 / DSM 13023 / NCIMB 13966): gpmA (A7HZ35)
- Pasteurella multocida (strain Pm70): gpmA (Q9CKU9)
- Pectobacterium atrosepticum (strain SCRI 1043 / ATCC BAA-672) (Erwinia carotovora subsp. atroseptica): gpmA (Q6D7E3)
- Pectobacterium carotovorum subsp. carotovorum (strain PC1): gpmA (C6DCF6)
- Pelagibacter ubique (strain HTCC1062): gpmA (Q4FP74)
- Pelodictyon phaeoclathratiforme (strain DSM 5477 / BU-1): gpmA (B4SEI0)
- Photorhabdus laumondii subsp. laumondii (strain DSM 15139 / CIP 105565 / TT01) (Photorhabdus luminescens subsp. laumondii): gpmA (Q7N6S0)
- Polaromonas naphthalenivorans (strain CJ2): gpmA (A1VKR6)
- Polynucleobacter asymbioticus (strain DSM 18221 / CIP 109841 / QLW-P1DMWA-1) (Polynucleobacter necessarius subsp. asymbioticus): gpmA (A4T096)
- Polynucleobacter necessarius subsp. necessarius (strain STIR1): gpmA (B1XS92)
- Pongo abelii (Sumatran orangutan) (Pongo pygmaeus abelii): PGAM1 (Q5RFB8)
- Porphyromonas gingivalis (strain ATCC 33277 / DSM 20709 / CIP 103683 / JCM 12257 / NCTC 11834 / 2561): gpmA (B2RHB7)
- Porphyromonas gingivalis (strain ATCC BAA-308 / W83): gpmA (Q7MXP1)
- Prosthecochloris aestuarii (strain DSM 271 / SK 413): gpmA (B4S616)
- Proteus mirabilis (strain HI4320): gpmA (B4EST0)
- Protochlamydia amoebophila (strain UWE25): gpmA (Q6MEW4)
- Pseudarthrobacter chlorophenolicus (strain ATCC 700700 / DSM 12829 / CIP 107037 / JCM 12360 / KCTC 9906 / NCIMB 13794 / A6) (Arthrobacter chlorophenolicus): gpmA (B8HCQ9)
- Pseudoalteromonas atlantica (strain T6c / ATCC BAA-1087): gpmA (Q15SN0)
- Ralstonia nicotianae (strain ATCC BAA-1114 / GMI1000) (Ralstonia solanacearum): gpmA (Q8Y2I3)
- Rattus norvegicus (Rat): Pgam1 (P25113), Pgam2 (P16290)
- Rhizobium etli (strain ATCC 51251 / DSM 11541 / JCM 21823 / NBRC 15573 / CFN 42): gpmA (Q8KL44)
- Rhizobium etli (strain CIAT 652): gpmA (B3PXK3)
- Rhizobium johnstonii (strain DSM 114642 / LMG 32736 / 3841) (Rhizobium leguminosarum bv. viciae): gpmA (Q1MMY4)
- Rhizobium leguminosarum bv. trifolii (strain WSM2304): gpmA (B5ZWT2)
- Rhizobium meliloti (strain 1021) (Ensifer meliloti) (Sinorhizobium meliloti): gpmA (Q92T25)
- Rhizobium rhizogenes (strain K84 / ATCC BAA-868) (Agrobacterium radiobacter): gpmA (B9J6R3)
- Rhizorhabdus wittichii (strain DSM 6014 / CCUG 31198 / JCM 15750 / NBRC 105917 / EY 4224 / RW1) (Sphingomonas wittichii): gpmA (A5VB15)
- Rhodococcus jostii (strain RHA1): gpmA (Q0SF09)
- Rhodococcus opacus (strain B4): gpmA (C1AZ61)
- Rhodopseudomonas palustris (strain BisA53): gpmA (Q07UT3)
- Rhodopseudomonas palustris (strain BisB18): gpmA (Q21CH5)
- Rhodospirillum centenum (strain ATCC 51521 / SW): gpmA (B6IYD3)
- Saccharomyces cerevisiae (strain ATCC 204508 / S288c) (Baker's yeast): GPM1 (P00950), GPM2 (Q12008), GPM3 (Q12326)
- Salmonella agona (strain SL483): gpmA (B5F050)
- Salmonella choleraesuis (strain SC-B67): gpmA (Q57RI5)
- Salmonella dublin (strain CT_02021853): gpmA (B5FP39)
- Salmonella enteritidis PT4 (strain P125109): gpmA (B5QX43)
- Salmonella gallinarum (strain 287/91 / NCTC 13346): gpmA (B5R739)
- Salmonella heidelberg (strain SL476): gpmA (B4TC26)
- Salmonella newport (strain SL254): gpmA (B4SZH5)
- Salmonella paratyphi A (strain AKU_12601): gpmA (B5BC52)
- Salmonella paratyphi A (strain ATCC 9150 / SARB42): gpmA (Q5PG75)
- Salmonella paratyphi B (strain ATCC BAA-1250 / SPB7): gpmA (A9MTL3)
- Salmonella paratyphi C (strain RKS4594): gpmA (C0PWW0)
- Salmonella schwarzengrund (strain CVM19633): gpmA (B4TQR7)
- Salmonella typhi: gpmA (Q8Z8B2)
- Salmonella typhimurium (strain LT2 / SGSC1412 / ATCC 700720): gpmA (Q8ZQS2)
- Schistosoma mansoni (Blood fluke): Smp_096760 (G4VJD5)
- Schizosaccharomyces pombe (strain 972 / ATCC 24843) (Fission yeast): gpm1 (P36623)
- Serratia proteamaculans (strain 568): gpmA (A8GBA2)
- Shigella boydii serotype 18 (strain CDC 3083-94 / BS512): gpmA (B2TUY6)
- Shigella boydii serotype 4 (strain Sb227): gpmA (Q324G4)
- Shigella dysenteriae serotype 1 (strain Sd197): gpmA (Q32IH0)
- Shigella flexneri: gpmA (P62710)
- Shigella flexneri serotype 5b (strain 8401): gpmA (Q0T6Y5)
- Shigella sonnei (strain Ss046): gpmA (Q3Z455)
- Sinorhizobium fredii (strain NBRC 101917 / NGR234): gpmA (C3MBY8)
- Sinorhizobium medicae (strain WSM419) (Ensifer medicae): gpmA (A6UEW3)
- Sodalis glossinidius (strain morsitans): gpmA (Q2NUK6)
- Solibacter usitatus (strain Ellin6076): gpmA (Q01YD0)
- Solidesulfovibrio magneticus (strain ATCC 700980 / DSM 13731 / RS-1) (Desulfovibrio magneticus): gpmA (C4XIQ5)
- Sphingopyxis alaskensis (strain DSM 13593 / LMG 18877 / RB2256) (Sphingomonas alaskensis): gpmA (Q1GP88)
- Staphylococcus aureus (strain COL): gpmA (Q5HDD9)
- Staphylococcus aureus (strain JH1): gpmA (A6U4E6)
- Staphylococcus aureus (strain JH9): gpmA (A5IVJ6)
- Staphylococcus aureus (strain MRSA252): gpmA (Q6GE17)
- Staphylococcus aureus (strain MSSA476): gpmA (Q6G6Q5)
- Staphylococcus aureus (strain MW2): gpmA (P65709)
- Staphylococcus aureus (strain Mu3 / ATCC 700698): gpmA (A7X656)
- Staphylococcus aureus (strain Mu50 / ATCC 700699): gpmA (P65708)
- Staphylococcus aureus (strain N315): gpmA (P99153)
- Staphylococcus aureus (strain NCTC 8325 / PS 47): gpmA (Q2FVK8)
- Staphylococcus aureus (strain Newman): gpmA (A6QJQ5)
- Staphylococcus aureus (strain USA300 / TCH1516): gpmA (A8YYG4)
- Staphylococcus aureus (strain USA300): gpmA (Q2FE81)
- Staphylococcus aureus (strain bovine RF122 / ET3-1): gpmA (Q2YVZ6)
- Staphylococcus carnosus (strain TM300): gpmA (B9DL85)
- Staphylococcus epidermidis (strain ATCC 12228 / FDA PCI 1200): gpmA (Q8CN61)
- Staphylococcus epidermidis (strain ATCC 35984 / DSM 28319 / BCRC 17069 / CCUG 31568 / BM 3577 / RP62A): gpmA (Q5HLI0)
- Staphylococcus haemolyticus (strain JCSC1435): gpmA (Q4L8T0)
- Staphylococcus saprophyticus subsp. saprophyticus (strain ATCC 15305 / DSM 20229 / NCIMB 8711 / NCTC 7292 / S-41): gpmA (Q49ZZ2)
- Stenotrophomonas maltophilia (strain K279a): gpmA (B2FHH6)
- Stenotrophomonas maltophilia (strain R551-3): gpmA (B4SPL6)
- Streptococcus agalactiae serotype III (strain NEM316): gpmA (Q8E643)
- Streptococcus agalactiae serotype Ia (strain ATCC 27591 / A909 / CDC SS700): gpmA (Q3K1U2)
- Streptococcus agalactiae serotype V (strain ATCC BAA-611 / 2603 V/R): gpmA (Q8E0G9)
- Streptococcus equi subsp. equi (strain 4047): gpmA (C0M8R8)
- Streptococcus equi subsp. zooepidemicus (strain H70): gpmA (C0MCW5)
- Streptococcus equi subsp. zooepidemicus (strain MGCS10565): gpmA (B4U1Y5)
- Streptococcus gordonii (strain Challis / ATCC 35105 / BCRC 15272 / CH1 / DL1 / V288): gpmA (A8AW46)
- Streptococcus mutans serotype c (strain ATCC 700610 / UA159): gpmA (P59161)
- Streptococcus pneumoniae (strain 70585): gpmA (C1C8P5)
- Streptococcus pneumoniae (strain ATCC 700669 / Spain 23F-1): gpmA (B8ZM52)
- Streptococcus pneumoniae (strain ATCC BAA-255 / R6): gpmA (P0A3Y4)
- Streptococcus pneumoniae (strain CGSP14): gpmA (B2IRR1)
- Streptococcus pneumoniae (strain Hungary19A-6): gpmA (B1I720)
- Streptococcus pneumoniae (strain JJA): gpmA (C1CFM7)
- Streptococcus pneumoniae (strain P1031): gpmA (C1CLZ5)
- Streptococcus pneumoniae (strain Taiwan19F-14): gpmA (C1CSS1)
- Streptococcus pneumoniae serotype 19F (strain G54): gpmA (B5E706)
- Streptococcus pneumoniae serotype 2 (strain D39 / NCTC 7466): gpmA (Q04JB4)
- Streptococcus pneumoniae serotype 4 (strain ATCC BAA-334 / TIGR4): gpmA (P0A3Y3)
- Streptococcus pyogenes serotype M1: gpmA (Q99Z29)
- Streptococcus pyogenes serotype M12 (strain MGAS2096): gpmA (Q1JAX0)
- Streptococcus pyogenes serotype M12 (strain MGAS9429): gpmA (Q1JL20)
- Streptococcus pyogenes serotype M18 (strain MGAS8232): gpmA (P65711)
- Streptococcus pyogenes serotype M2 (strain MGAS10270): gpmA (Q1JG44)
- Streptococcus pyogenes serotype M28 (strain MGAS6180): gpmA (Q48SP2)
- Streptococcus pyogenes serotype M3 (strain ATCC BAA-595 / MGAS315): gpmA (P0DD06)
- Streptococcus pyogenes serotype M3 (strain SSI-1): gpmA (P0DD07)
- Streptococcus pyogenes serotype M4 (strain MGAS10750): gpmA (Q1J5W1)
- Streptococcus pyogenes serotype M49 (strain NZ131): gpmA (B5XM69)
- Streptococcus pyogenes serotype M5 (strain Manfredo): gpmA (A2RDV4)
- Streptococcus pyogenes serotype M6 (strain ATCC BAA-946 / MGAS10394): gpmA (Q5XB88)
- Streptococcus sanguinis (strain SK36): gpmA (A3CLS0)
- Streptococcus suis (strain 98HAH33): gpmA (A4W369)
- Streptococcus thermophilus (strain ATCC BAA-250 / LMG 18311): gpmA (Q8VVB5)
- Streptococcus thermophilus (strain ATCC BAA-491 / LMD-9): gpmA (Q03KA9)
- Streptococcus thermophilus (strain CNRZ 1066): gpmA (Q5LZF1)
- Streptococcus uberis (strain ATCC BAA-854 / 0140J): gpmA (B9DUS6)
- Streptomyces avermitilis (strain ATCC 31267 / DSM 46492 / JCM 5070 / NBRC 14893 / NCIMB 12804 / NRRL 8165 / MA-4680): gpmA (Q82GB8)
- Streptomyces coelicolor (strain ATCC BAA-471 / A3(2) / M145): gpmA (P33158)
- Streptomyces griseus subsp. griseus (strain JCM 4626 / CBS 651.72 / NBRC 13350 / KCC S-0626 / ISP 5235): gpmA (B1VS80)
- Teredinibacter turnerae (strain ATCC 39867 / T7901): gpmA (C5BJ25)
- Thermoanaerobacter pseudethanolicus (strain ATCC 33223 / 39E) (Clostridium thermohydrosulfuricum): gpmA (B0KBW9)
- Thermoanaerobacter sp. (strain X514): gpmA (B0K4E2)
- Thermobifida fusca (strain YX): gpmA (Q47KS8)
- Thermoplasma acidophilum (strain ATCC 25905 / DSM 1728 / JCM 9062 / NBRC 15155 / AMRC-C165): Ta1347 (Q9HIJ2)
- Treponema denticola (strain ATCC 35405 / DSM 14222 / CIP 103919 / JCM 8153 / KCTC 15104): gpmA (Q73M14)
- Treponema pallidum (strain DSM 117211 / Nichols): gpmA (P96121)
- Treponema pallidum subsp. pallidum (strain SS14): gpmA (B2S2B5)
- Tropheryma whipplei (strain TW08/27) (Whipple's bacillus): gpmA (Q83HD5)
- Tropheryma whipplei (strain Twist) (Whipple's bacillus): gpmA (Q83FQ7)
- Variovorax paradoxus (strain S110): gpmA (C5CWV9)
- Verminephrobacter eiseniae (strain EF01-2): gpmA (A1WDX2)
- Wigglesworthia glossinidia brevipalpis: gpmA (Q8D2Y4)
- Xanthobacter versatilis: gpmA (A7IC75)
- Xanthomonas campestris pv. campestris (strain 8004): gpmA (Q4UWV1)
- Xanthomonas campestris pv. campestris (strain ATCC 33913 / DSM 3586 / NCPPB 528 / LMG 568 / P 25): gpmA (Q8P7A1)
- Xanthomonas campestris pv. campestris (strain B100): gpmA (B0RQR7)
- Xanthomonas citri pv. citri (strain 306): gpmA (Q8PIM1)
- Xanthomonas euvesicatoria pv. vesicatoria (strain 85-10) (Xanthomonas campestris pv. vesicatoria): gpmA (Q3BR53)
- Xanthomonas oryzae pv. oryzae (strain KACC10331 / KXO85): gpmA (Q5H2V7)
- Xanthomonas oryzae pv. oryzae (strain MAFF 311018): gpmA (Q2P5R0)
- Xanthomonas oryzae pv. oryzae (strain PXO99A): gpmA (B2SRM8)
- Xylella fastidiosa (strain 9a5c): gpmA (Q9PC88)
- Xylella fastidiosa (strain M12): gpmA (B0U2F2)
- Xylella fastidiosa (strain M23): gpmA (B2I4U0)
- Xylella fastidiosa (strain Temecula1 / ATCC 700964): gpmA (Q87CZ1)
- Yersinia enterocolitica serotype O:8 / biotype 1B (strain NCTC 13174 / 8081): gpmA (A1JRT1)
- Yersinia pestis: gpmA (Q8ZGY5)
- Yersinia pestis (strain Pestoides F): gpmA (A4TNS2)
- Yersinia pestis bv. Antiqua (strain Angola): gpmA (A9R3B3)
- Yersinia pestis bv. Antiqua (strain Antiqua): gpmA (Q1C964)
- Yersinia pestis bv. Antiqua (strain Nepal516): gpmA (Q1CFN6)
- Yersinia pseudotuberculosis serotype I (strain IP32953): gpmA (Q66D83)
- Yersinia pseudotuberculosis serotype IB (strain PB1/+): gpmA (B2K8R3)
- Yersinia pseudotuberculosis serotype O:1b (strain IP 31758): gpmA (A7FKP6)
- Yersinia pseudotuberculosis serotype O:3 (strain YPIII): gpmA (B1JSU1)
- Zymomonas mobilis subsp. mobilis (strain ATCC 31821 / ZM4 / CP4): gpmA (P30798)
